Isopentenyl diphosphate biosynthesis via mevalonate pathway in Thermococcus gammatolerans (strain DSM 15229 / JCM 11827 / EJ3)

Class: Isoprenoid biosynthesis

Member: Phosphomevalonate dehydratase small subunit, gene TGAM_1119, UniProt C5A5V9, EC 4.2.1.182
  (R)-5-phosphomevalonate => (2E)-3-methyl-5-phosphooxypent-2-enoate + H2O [RHEA:78975]
  Evidence for the pathway: by sequence model

Sub-pathway: isopentenyl diphosphate from (R)-mevalonate
Step 1 of 3: Mevalonate kinase, gene mvk (TGAM_1728), UniProt C5A7L8, EC 2.7.1.36
  (R)-mevalonate + ATP = (R)-5-phosphomevalonate + ADP + H(+) [RHEA:17065]
  Cofactors: Mg(2+)
  Location: Cytoplasm
  Evidence for the pathway: by sequence model
